AFM (Homo sapiens): relations recorded in Comparative Toxicogenomics Database
Pathway Commons computed the links between genes from records about chemicals. Many just mean that two genes share a chemical or a treatment in the cited papers.

AFM has its expression controlled by PPARA [PMID 19710929].
AFM has its state changed by ABCG2 [PMID 23896426, 37660740]; ATOX1 [PMID 23896426, 32278528]; ATP7A [PMID 11350187, 14985339, 15467011, 15923132, 21336677, 23345593 and 5 more]; ATP7B [PMID 16549536, 23896426, 24368744, 24522273, 32278528]; CLDN3 [PMID 23053666, 23896426]; CLDN4 [PMID 23053666, 23896426]; ESR1 [PMID 23896426, 31689473]; GCLC [PMID 23896426]; MT1A [PMID 22995156, 23896426]; MT2A [PMID 20303360, 21328412, 23896426]; MTHFR [PMID 23896426, 24583748]; SCO1 [PMID 21563821, 23896426]; SCO2 [PMID 21563821, 23345593, 23896426]; SELENBP1 [PMID 23720494, 23896426]; SLC11A2 [PMID 12388109, 22562489, 23896426, 28904291]; SLC31A1 [PMID 23896426, 25594011, 32278528]; SLC31A2 [PMID 23896426, 24522273]; SLC39A14 [PMID 23896426, 28904291]; SLC39A8 [PMID 22345571, 23896426, 26102734, 34822840]; SLC47A1 [PMID 23896426, 27871888]; SLC47A2 [PMID 23896426, 27871888]; SMIM1 [PMID 23720494, 23896426]; TNF [PMID 22345571, 23896426]; TRPM7 [PMID 23896426, 32080757]; TRPV5 [PMID 23896426, 23968883].
AFM has its state changed by TRPV6 [PMID 21146870, 23896426, 23968883].
AFM is affected by 17beta-estradiol [PMID 20106945]; 2,3,7,8-tetrachlorodibenzodioxine [PMID 19770486, 20106945, 20959002, 21215274, 21724226, 26159488]; Copper; N-Nitrosopyrrolidine [PMID 32234424]; O-methyleugenol [PMID 32234424]; Rosiglitazone [PMID 25572481]; aflatoxin B1 [PMID 19770486, 20106945, 21641981, 27153756]; benzo[a]pyrene [PMID 19770486, 22316170, 32234424]; cadmium atom; cyclosporin A [PMID 19770486, 20106945, 27989131]; endosulfan [PMID 26159488]; olanzapine [PMID 25821032]; paracetamol [PMID 29067470]; perfluorononanoic acid [PMID 32588087]; perfluorooctane-1-sulfonic acid [PMID 32588087, 36864359]; pirinixic acid [PMID 19710929]; sodium arsenite [PMID 29301061]; valproic acid [PMID 29154799].